Target: AP3B2
Organism: Homo sapiens
Identifier: Q13367
Protein name: AP-3 complex subunit beta-2

Regulation collected from pathway and interaction resources:
1. ATM (Serine-protein kinase ATM) acts on AP3B2 [HPRD, PhosphoPoint; PMID 9707615]
2. CSNK1A1 (Casein kinase I isoform alpha) acts on AP3B2 [HPRD, PhosphoPoint; PMID 10930456]
3. Binding partners, no direction known: CLTC [HPRD, LMPID; PMID 9545220]

Intercellular roles and location: intracellular